Drug: Egaptivon pegol (USAN)
KEGG drug D09892

## Properties
Formula: C413H546N144O275P40S(C2H4O)n
Type: Nucleotide RNA aptamer
Sequence: (RNA) gcgugcagug ccuucggccg tgcggtgccu ccgucacgct

## Efficacy
Antithrombotic

## Targets
VWF

## Pathways of the targets
Complement and coagulation cascades (hsa04610)
Platelet activation (hsa04611)
Neutrophil extracellular trap formation (hsa04613)

## Classification
Target-based classification of drugs > Not elsewhere classified > Organismal systems > Complement and coagulation > VWF

## Comment
Treatment of platelet dysfunction disorders, including TTP and von Willebrand disease type 2b

## Cross-references
CAS: 934868-74-3
PubChem: 124490607
